Reactions and enzymes of one metabolic pathway
- 2-furoyl-CoA dehydrogenase (EC 1.3.99.8): 2-furoyl-CoA + H2O + acceptor = S-(5-hydroxy-2-furoyl)-CoA + reduced acceptor
   note: possibly intermediate; natural substrates, generic
   ids: KEGG R02987; MetaCyc 2-FUROYL-COA-DEHYDROGENASE-RXN; BRENDA BR36857
- no enzyme assigned; 5-(hydroxymethyl)furfural oxidase (EC 1.1.3.47); aryl-alcohol oxidase (EC 1.1.3.7); galactose oxidase (EC 1.1.3.9); (methyl)glyoxal oxidase (EC 1.2.3.15): 5-(hydroxymethyl)furfural + O2 = furan-2,5-dicarbaldehyde + H2O2
   note: natural substrates
   ids: MetaCyc RXN-13090; BRENDA BR51169
- no enzyme assigned: 2,5-Furandicarboxylate <=> 2-Furoate + CO2
   note: natural substrates
   ids: MetaCyc RXN-13093
- no enzyme assigned;  (EC 3.1.1): S-(5-Hydroxy-2-furoyl)-CoA + H2O <=> 2-Oxoglutaryl-CoA
   note: natural substrates
   ids: MetaCyc RXN-15042
-  (EC SPONTANEOUS); 5-(hydroxymethyl)furfural oxidase (EC 1.1.3.47): furan-2,5-dicarbaldehyde + H2O = 5-(dihydroxymethyl)furan-2-carbaldehyde
   note: natural substrates
   ids: MetaCyc RXN-15852; BRENDA BR51170
- 2-furoate-CoA ligase (EC 6.2.1.31): ATP + 2-furoate + CoA = AMP + diphosphate + 2-furoyl-CoA
   note: natural substrates
   ids: KEGG R02986; MetaCyc 2-FUROATE--COA-LIGASE-RXN; BRENDA BR84
- no enzyme assigned;  (EC 3.1.2): 2-Oxoglutaryl-CoA + H2O <=> 2-Oxoglutarate + CoA
   note: natural substrates
   ids: MetaCyc RXN-13098
- no enzyme assigned; 5-(hydroxymethyl)furfural oxidase (EC 1.1.3.47): 5-(dihydroxymethyl)furan-2-carbaldehyde + O2 = 5-formylfuran-2-carboxylate + H2O2
   note: natural substrates
   ids: MetaCyc RXN-13091; BRENDA BR51171
-  (EC SPONTANEOUS); 5-(hydroxymethyl)furfural oxidase (EC 1.1.3.47): 5-formylfuran-2-carboxylate + H2O = 5-(dihydroxymethyl)furan-2-carboxylate
   note: natural substrates
   ids: MetaCyc RXN-15853; BRENDA BR51172
- no enzyme assigned; 5-(hydroxymethyl)furfural oxidase (EC 1.1.3.47): 5-(dihydroxymethyl)furan-2-carboxylate + O2 = furan-2,5-dicarboxylate + H2O2
   note: natural substrates
   ids: MetaCyc RXN-13092; BRENDA BR51173
Gene names in square brackets are Swiss-Prot proteins with that EC number.

Pathway: 5-hydroxymethylfurfural degradation (MetaCyc pathway; reactions matched in BKMS-react)